Curated chemical-gene interactions, Comparative Toxicogenomics Database
Organism: Cricetinae

The compound results in increased expression of mRNA:
- DDIT3 (PMID 12730611)

Compound: Pyrimethamine (MeSH D011739)
